MNXR155550: Diacylglycerol acylhydrolase (16:0/14:0)

Reaction: 1,2-Diacyl-sn-glycerol(16:0/14:0) (MNXM1091510) + H2O (WATER) = 1-monoacylglycerol (16:0) (MNXM147358) + tetradecanoate (MNXM314)
Not balanced or not checked.
Compounds:
- 1,2-Diacyl-sn-glycerol(16:0/14:0) (MNXM1091510; biggM:12dgr160140)
- H2O (WATER; mnx:WATER), H2O, charge 0, SMILES [H]O[H]
- 1-monoacylglycerol (16:0) (MNXM147358; biggM:mag160)
- tetradecanoate (MNXM314; chebi:30807), C14H27O2, charge -1, SMILES CCCCCCCCCCCCCC(=O)[O-]

The same reaction in each source database:
- BiGG DAGAH_PALM_MYRS_c (Diacylglycerol acylhydrolase (16:0/14:0)): H+ + Tetradecanoate (n-C14:0) + 1-monoacylglycerol (16:0) = H2O H2O + 1,2-Diacyl-sn-glycerol(16:0/14:0)
